PLA2G4B (Homo sapiens): relations recorded in Comparative Toxicogenomics Database

PLA2G4B is affected by 2,2',5,5'-tetrachlorobiphenyl [PMID 36804509]; 2-methylcholine [PMID 21179406]; acrylamide [PMID 32763439]; atrazine [PMID 22378314]; butan-1-ol [PMID 29432896]; cisplatin [PMID 27392435]; cypermethrin [PMID 36063984]; disodium selenite [PMID 18175754]; tunicamycin [PMID 22378314]; urethane [PMID 28818685]; valproic acid [PMID 29154799].